Dietary Fats
Cricetinae, Comparative Toxicogenomics Database, MeSH D004041

Effects on cell and tissue processes:
- Dietary Fats results in increased fatty acid biosynthetic process, in Liver (PMID 22038976)
- Dietary Fats results in increased fatty acid biosynthetic process, in Serum (PMID 22038976)
- Dietary Fats results in increased fatty acid biosynthetic process, in Muscles (PMID 22038976)
- mangiferin inhibits the reaction [Dietary Fats results in increased fatty acid biosynthetic process], in Liver (PMID 22038976)
- mangiferin inhibits the reaction [Dietary Fats results in increased fatty acid biosynthetic process], in Serum (PMID 22038976)
- mangiferin inhibits the reaction [Dietary Fats results in increased fatty acid biosynthetic process], in Muscles (PMID 22038976)
- Dietary Fats affects fatty acid homeostasis, in Serum (PMID 22038976)
- Dietary Fats affects fatty acid homeostasis, in Liver (PMID 22038976)
- Dietary Fats affects fatty acid homeostasis, in Muscles (PMID 22038976)
- mangiferin inhibits the reaction [Dietary Fats affects fatty acid homeostasis], in Serum (PMID 22038976)
- mangiferin inhibits the reaction [Dietary Fats affects fatty acid homeostasis], in Liver (PMID 22038976)
- mangiferin inhibits the reaction [Dietary Fats affects fatty acid homeostasis], in Muscles (PMID 22038976)
- Dietary Fats results in increased triglyceride biosynthetic process, in Liver (PMID 22038976)
- Dietary Fats results in increased triglyceride biosynthetic process, in Serum (PMID 22038976)
- mangiferin inhibits the reaction [Dietary Fats results in increased triglyceride biosynthetic process], in Serum (PMID 22038976)
- mangiferin inhibits the reaction [Dietary Fats results in increased triglyceride biosynthetic process], in Liver (PMID 22038976)
- Dietary Fats affects triglyceride homeostasis, in Serum (PMID 22038976)
- Dietary Fats affects triglyceride homeostasis, in Liver (PMID 22038976)
- mangiferin inhibits the reaction [Dietary Fats affects triglyceride homeostasis], in Serum (PMID 22038976)
- mangiferin inhibits the reaction [Dietary Fats affects triglyceride homeostasis], in Liver (PMID 22038976)
